Organism: Homo sapiens

Receptors in cell-cell communication lists:
ITGA2B (Integrin alpha-IIb): listed by MetaLinksDB; metabolite binding; score 800

Ligand: 3-Mercaptopropanoic acid